MNXR170134: reaction in the MetaNetX namespace

Reaction: allocholate (MNXM1371682) + allodeoxycholoyl-CoA (MNXM745330) = allodeoxycholate (MNXM737193) + allocholoyl-CoA (MNXM745329)
Mass and charge balanced.
Compounds:
- allocholate (MNXM1371682; chebi:137661), C24H39O5, charge -1, SMILES C[C@H](CCC(=O)[O-])[C@H]1CC[C@H]2[C@@H]3[C@H](O)C[C@H]4C[C@H](O)CC[C@]4(C)[C@H]3C[C@H](O)[C@]12C
- allodeoxycholoyl-CoA (MNXM745330; chebi:137664), C45H70N7O19P3S, charge -4, SMILES C[C@H](CCC(=O)SCCNC(=O)CCNC(=O)[C@H](O)C(C)(C)COP(=O)([O-])OP(=O)([O-])OC[C@H]1O[C@@H](N2C=NC3=C2N=CN=C3N)[C@H](O)[C@@H]1OP(=O)([O-])[O-])[C@H]1CC[C@H]2[C@@H]3CC[C@H]4C[C@H](O)CC[C@]4(C)[C@H]3C[C@H](O)[C@]12C
- allodeoxycholate (MNXM737193; chebi:137662), C24H39O4, charge -1, SMILES C[C@H](CCC(=O)[O-])[C@H]1CC[C@H]2[C@@H]3CC[C@H]4C[C@H](O)CC[C@]4(C)[C@H]3C[C@H](O)[C@]12C
- allocholoyl-CoA (MNXM745329; chebi:137663), C45H70N7O20P3S, charge -4, SMILES C[C@H](CCC(=O)SCCNC(=O)CCNC(=O)[C@H](O)C(C)(C)COP(=O)([O-])OP(=O)([O-])OC[C@H]1O[C@@H](N2C=NC3=C2N=CN=C3N)[C@H](O)[C@@H]1OP(=O)([O-])[O-])[C@H]1CC[C@H]2[C@@H]3[C@H](O)C[C@H]4C[C@H](O)CC[C@]4(C)[C@H]3C[C@H](O)[C@]12C

The same reaction in each source database:
- Rhea 53768: allocholate + allodeoxycholoyl-CoA = allocholoyl-CoA + allodeoxycholate
